MNXR164720: reaction in the MetaNetX namespace

Reaction: a reduced two electron carrier + salinisporamycin A = (2Z,4E,6S,7S,8R,9R,10R)-10-[(1S,3S,4R,5S)-1,4-Dimethyl-2,8-dioxabicyclo[3.2.1]octan-3-yl]-7,9-dihydroxy-2,6,8-trimethylundeca-2,4-dienamide + 5,7-dihydroxy-6-methylnaphthalene-1,4-dione + Acceptor
Not balanced or not checked.
Compounds:
- a reduced two electron carrier (MNXM36; metacycM:Donor-H2), H4*, charge 0, SMILES [H][*]([H])([H])[H]
- salinisporamycin A (MNXM819301; metacycM:CPD-21937), C33H43NO9, charge 0, SMILES CC1=C(O)C2=C(C=C1O)C(=O)C=C(NC(=O)/C(C)=C\C=C\[C@H](C)[C@H](O)[C@@H](C)[C@@H](O)[C@@H](C)[C@@H]1O[C@@]3(C)CC[C@H](O3)[C@H]1C)C2=O
- (2Z,4E,6S,7S,8R,9R,10R)-10-[(1S,3S,4R,5S)-1,4-Dimethyl-2,8-dioxabicyclo[3.2.1]octan-3-yl]-7,9-dihydroxy-2,6,8-trimethylundeca-2,4-dienamide (MNXM819303; chebi:181351), C22H37NO5, charge 0, SMILES C/C(=C/C=C/[C@H](C)[C@H](O)[C@@H](C)[C@@H](O)[C@@H](C)[C@@H]1O[C@@]2(C)CC[C@H](O2)[C@H]1C)C(N)=O
- 5,7-dihydroxy-6-methylnaphthalene-1,4-dione (MNXM819305; metacycM:CPD-21941), C11H8O4, charge 0, SMILES CC1=C(O)C=C2C(=O)C=CC(=O)C2=C1O
- Acceptor (MNXM8975; keggC:C00028)
EC numbers: 4.3.3

The same reaction in each source database:
- MetaCyc RXN-20300: salinisporamycin A + a reduced two electron carrier => saliniketal A + 5,7-dihydroxy-6-methylnaphthalene-1,4-dione + an oxidized electron carrier
